Relations of Homo sapiens RPL7P32 in Comparative Toxicogenomics Database, through Pathway Commons

RPL7P32 is affected by chloropicrin [PMID 26352163].